Relations of Homo sapiens RRN3P3 in Comparative Toxicogenomics Database, through Pathway Commons
Gene-to-gene relations here were derived automatically, often by joining two papers through a shared chemical. They need not mean that one gene acts on the other.

RRN3P3 has its expression controlled by NOG [PMID 27188386].
RRN3P3 is affected by Arsenic [PMID 25304211]; aflatoxin B1 [PMID 21632981]; cyclosporin A [PMID 21632981]; dorsomorphin [PMID 27188386]; phenylmercury acetate [PMID 26272509, 27188386]; quercetin [PMID 21632981].